One subsystem of OptFlux repository model iMA871, a genome-scale metabolic model of an organism that the file does not name: 2 reactions and 6 genes.

- L-Serine_C3H7NO3 + Acetyl-CoA_C23H38N7O17P3S => Coenzyme A_C21H36N7O16P3S + O-Acetyl-L-serine_C5H9NO4 in the cytoplasm. Serine transacetylase/serine O-acetyltransferase (EC 2.3.1.30), encoded by g212646 and g54391.
- H2S_H2S + O-Acetyl-L-serine_C5H9NO4 => L-Cysteine_C3H7NO2S + Acetate_C2H4O2 in the cytoplasm. Cysteine synthase (cysB) (O-acetylserine sulfhydrylase) (EC 2.5.1.47), encoded by ((g207249 or g184767) or g181861) or g193596.

Subsystem: Cysteine biosynthesis